Possible Homo sapiens genes, matched automatically to the figure's text: TERT, PLA2G2A, PPARG, JAK2, EDNRA, PTGS2, IL18, ABL1, MTOR, F2, PRKCA, PDGFRB, EGFR, SHH, IKBKB, MMP3, ABCB1, IL6, CCND1, MAPK8, TNF, PTGER4, MDM2, ACE, KDR, ALK, ESR1, KIT, JAK3, MME, ROCK2, SMO, PIK3CA, MMP2, ADAM17, PTPN11, MMP9, CHUK, MMP1, MMP13, SGK1, AKT1, EDNRB, MAPK14, EPAS1, AR, MAPK3, NLRP3
Possible Mus musculus genes, matched automatically to the figure's text: Tert, Pla2g2a, Pparg, Jak2, Ednra, Ptgs2, Il18, Abl1, Mtor, F2, Prkca, Pdgfrb, Egfr, Shh, Ikbkb, Mmp3, Il6, Ccnd1, Mapk8, Tnf, Ptger4, Mdm2, Ace, Kdr, Alk, Esr1, Kit, Jak3, Mme, Rock2, Smo, Pik3ca, Mmp2, Adam17, Ptpn11, Mmp9, Chuk, Sgk1, Akt1, Ednrb, Mapk14, Epas1, Ar, Mapk3, Nlrp3, ras

Caption: Network schematic illustrating associations between molecular targets and signaling pathways
Paper: Therapeutic Effects
of Active Compounds from Poria Cocos on Pulmonary Hypertension. Huan Yang, et al. ACS Omega. 2026 Apr 27;11(18). PMC13177022, F7
Pathway figure: Therapeutic Effects of Active Compounds from Poria Cocos on Pulmonary Hypertension
